Pathway: glycine biosynthesis
Organism: Novosphingobium aromaticivorans (strain ATCC 700278 / DSM 12444 / CCUG 56034 / CIP 105152 / NBRC 16084 / F199)

Class: Amino-acid biosynthesis

Sub-pathway: glycine from L-serine
Step 1 of 1: Serine hydroxymethyltransferase, gene glyA (Saro_2240), UniProt Q2G646, EC 2.1.2.1
  (6R)-5,10-methylene-5,6,7,8-tetrahydrofolate + glycine + H2O = (6S)-5,6,7,8-tetrahydrofolate + L-serine [RHEA:15481]
  Cofactors: pyridoxal 5'-phosphate
  Location: Cytoplasm
  Function: Catalyzes the reversible interconversion of serine and glycine with tetrahydrofolate (THF) serving as the one-carbon carrier. This reaction serves as the major source of one-carbon groups required for the biosynthesis of purines, thymidylate, methionine, and other important biomolecules. Also exhibits THF-independent aldolase activity toward beta-hydroxyamino acids, producing glycine and aldehydes, via a retro-aldol mechanism.
  Evidence for the pathway: by sequence model
